Pathway figure: Embden-Meyerhoff pathway, gluconeogenic pathway, and TCA cycle
Paper: Salmonella enterica Serovar Typhimurium Mutants Unable To Convert Malate to Pyruvate and Oxaloacetate Are Avirulent and Immunogenic in BALB/c Mice  . Regino Mercado-Lubo, et al. Infect Immun. 2009 Apr;77(4):1397-1405. PMC2663132, F1

Caption: Embden-Meyerhoff pathway, gluconeogenic pathway, and TCA cycle. The arrows indicate the physiological directions of the reactions. The genes encoding the enzymes for each reaction are listed beside the reaction.
